An enzyme

[Reaction]
* propane-1,3-diol + NAD+ = 3-hydroxypropanal + NADH + H+

[Reactions in KEGG]
* Propane-1-ol + NAD+ <=> Propanal + NADH + H+ (R02377)
* Propane-1,3-diol + NAD+ <=> 3-Hydroxypropanal + NADH + H+ (R03119)

[Substrates]
* propane-1,3-diol; NAD+

[Products]
* 3-hydroxypropanal; NADH; H+

[Pathways]
* Glycerolipid metabolism (map00561)
* Propanoate metabolism (map00640)
* Metabolic pathways (map01100)

The enzyme described above: 1,3-propanediol dehydrogenase
EC 1.1.1.202
Class: Oxidoreductases > Acting on the CH-OH group of donors > With NAD+ or NADP+ as acceptor
Systematic name: propane-1,3-diol:NAD+ 1-oxidoreductase
Also called: 3-hydroxypropionaldehyde reductase; 1,3-PD:NAD+ oxidoreductase; 1,3-propanediol:NAD+ oxidoreductase; 1,3-propanediol dehydrogenase

[Orthologs]
* 1,3-propanediol dehydrogenase (dhaT, K00086)

[History]
* EC 1.1.1.202 created 1984

[References]
* ABELES RH et al. beta-Hydroxypropionaldehyde, an intermediate in the formation of 1,3-propanediol by Aerobacter aerogenes. Biochim Biophys Acta 41:530-1 (1960) PMID:13791444
* Forage RG and Foster MA. Glycerol fermentation in Klebsiella pneumoniae: functions of the coenzyme B12-dependent glycerol and diol dehydratases. J Bacteriol 149:413-9 (1982) PMID:7035429
